# Halobetasol Propionate
Organism: Homo sapiens

Receptors in cell-cell communication lists:
1. NR3C1 (Glucocorticoid receptor): listed by MetaLinksDB; metabolite binding; score 800; metabolite activation